Arginine and Proline Metabolism in Lactiplantibacillus plantarum JDM1
Subsystem of Koduru2022 - Lactobacillus plantarum JDM1 (BioModels MODEL2210190007), a genome-scale metabolic model of Lactiplantibacillus plantarum JDM1. It holds 1 reaction and 1 gene.

reaction | equation | compartment | EC | gene rule | PMID
N2 Acetyl L ornithine amidohydrolase | N2-Acetyl-L-ornithine + H2O → Acetate + L-Ornithine | cytosol | 3.5.1.14, 3.5.1.16 | COBRAProtein671 [JDM1_RS08090] | -